# Ptprk
Organism: Mus musculus
Protein name: Receptor-type tyrosine-protein phosphatase kappa

Ligands in cell-cell communication lists:
Lgals3 (Galectin-3): listed by Baccin 2020, NicheNet v1; predicted; ecm ligand; curators' verdict: correct; PMID 21094132
Ptprk (Receptor-type tyrosine-protein phosphatase kappa): listed by Baccin 2020, ConnectomeDB2025; membrane ligand; curators' verdict: correct; PMID 30924770, 8264577
Wnt5a (Protein Wnt-5a): listed by LIANA mouse consensus, NicheNet v1; predicted
Amigo1 (Amphoterin-induced protein 1): listed by NicheNet v1; predicted
Bmp7 (Bone morphogenetic protein 7): listed by LIANA mouse consensus
Cdh2 (Cadherin-2): listed by NicheNet v1; predicted
Ctnnb1 (Catenin beta-1): listed by Ding 2016
Insl6 (Insulin-like peptide INSL6): listed by Yuzwa 2016
Plxnb2 (Plexin-B2): listed by NicheNet v1; predicted
Ptprm (Receptor-type tyrosine-protein phosphatase mu): listed by NicheNet v1; predicted